SBML model, repository sybila/biodivine-boolean-models: Signal Transduction in Fibroblasts (part 2 of 4)

Publication: PMID 18250321

This model represents a set of generic, commonly expressed receptor signaling pathways, including EGFR, G-protein-coupled receptor (alpha i, alpha q, alpha 12/13, and alpha s ligands), integrin, and stress pathways.

- Ca [cytosol]: symbol S_112; initial 0; levels 0-1. Calcium Ion PubChem ID:
- alpha_1213R [cytosol]: symbol S_113; initial 0; levels 0-1
- Trx [cytosol]: symbol S_114; initial 0; levels 0-1
- B_Arrestin [cytosol]: symbol S_115; initial 0; levels 0-1. Beta-adrenergic receptor kinase 1 UniProt ID: P25098
- alpha_sR [cytosol]: symbol S_116; initial 0; levels 0-1
- Ras [cytosol]: symbol S_117; initial 0; levels 0-1. Ras-like Protein UniProt Accession ID: P0CQ42
- ILK [cytosol]: symbol S_118; initial 0; levels 0-1
- PIP_4 [cytosol]: symbol S_119; initial 0; levels 0-1
- Palpha_iR [cytosol]: symbol S_120; initial 0; levels 0-1
- PLD [cytosol]: symbol S_121; initial 0; levels 0-1. Uniprot ID: Q13393 Uniprot ID: O14939 Uniprot ID: Q8N7P1 Uniprot ID: Q8IV08
- Raf_DeP [cytosol]: symbol S_122; initial 0; levels 0-1
- Mek [cytosol]: symbol S_123; initial 0; levels 0-1. mitogen-activated protein kinase kinase 1 MAP2K5: UniProt Accession ID: Q13163 MAP2K6: UniProt Accession ID: P52564 MAP2K3: UniProt Accession ID: P467
- PDE4 [cytosol]: symbol S_124; initial 0; levels 0-1
- MKK7 [cytosol]: symbol S_125; initial 0; levels 0-1. Mitogen-activated protein kinase kinase 7 UniProt ID: O14733
- cAMP [cytosol]: symbol S_126; initial 0; levels 0-1. Cyclic AMP Uniprot ID: P49913
- Gaq [cytosol]: symbol S_127; initial 0; levels 0-1. Uniprot ID: P50148
- Fak [cytosol]: symbol S_128; initial 0; levels 0-1. Protein tyrosine kinase 2 [Homo sapiens (human)]
- AND_34 [cytosol]: symbol S_129; initial 0; levels 0-1
- PP2A [cytosol]: symbol S_130; initial 0; levels 0-1. PP2A consists of a common heterodimeric core enzyme, composed of a 36 kDa catalytic subunit (subunit C) and a 65 kDa constant regulatory subunit (PR65 or subunit A), that associates with a variety of regulatory subunits [10]. Proteins that associate with the core dimer include three families of regulatory subunits B (the R2/B/PR55/B55, R3/B''/PR72/PR130/PR59 and R5/B'/B56 families), the 48 kDa variable regulatory
- Nck [cytosol]: symbol S_131; initial 0; levels 0-1. NCK adaptor protein 1 UniProt ID: P16333
- Arp_23 [cytosol]: symbol S_132; initial 0; levels 0-1. Uniprot ID: P61160
- Raf [cytosol]: symbol S_133; initial 0; levels 0-1. Zinc fingers and homeoboxes 2 [Homosapiens (human)] Uniprot ID: P04049
- PLC_g [cytosol]: symbol S_134; initial 0; levels 0-1. Phospholipase C, gamma 1 (PLCG1) UniProt Accession ID: P19174 Gene Name: PLCG1 NCBI Gene ID: 5535
- PA [cytosol]: symbol S_135; initial 0; levels 0-1. Phosphatidic acid PubChem ID:
- IP3 [cytosol]: symbol S_136; initial 0; levels 0-1. There are three forms of IP3: Inositol-trisphosphate 3-kinase A, UniProt ID: P23677 (activated by calmodulin [3]). Inositol-trisphosphate 3-kinase B,
- PAK [cytosol]: symbol S_137; initial 0; levels 0-1. Uniprot ID: Q13177 Uniprot ID: Q13153
- PIP2_34 [cytosol]: symbol S_138; initial 0; levels 0-1. Phosphatidylinositol (3,4)-biphosphate.
- Sos [cytosol]: symbol S_139; initial 0; levels 0-1. Son of sevenless homolog 1 (Drosophila) [Homo sapiens (human)] Uniprot ID: Q07889

Logical rules
- Gbg_q [cytosol]: level 1 if S_40 = 1 and not (S_127 = 1) and not (S_1 = 1) or S_127 = 1; otherwise 0
   inputs: Gaq [cytosol] (dual effect), Gbg_q [cytosol] (inhibits), alpha_qR [cytosol] (activates)
   Gbg_q is an idealized Gbg that specifically binds Gaq. Gbg_q is activated by the GPCR a1-AR when it is associated with Gaq (i.e., when both Gaq and Gbg_q are OFF). It is deactivated when Gaq is GDP-bound (OFF) unless they are both OFF and alpha-q_R is ON. If Gaq is ON, then Gbg_q is separated and is ON. {[8, 1, 9, 6, 7, 3, 2]}
- ARF [cytosol]: level 1 if S_91 = 1 or S_39 = 1; otherwise 0
   inputs: PIP3_345 [cytosol] (activates), PIP2_45 [cytosol] (activates)
   ARF is a small GTPase that is regulated by numerous GEF's and GAP's [2], but the full details of ARF regulation is not well known and outside the scope of this model. It is known, however, that phospholipids are critical to the regulation of ARF and its GEF's and GAP's [15, 6, 9, 10, 4, 7, 11, 5, 14]. Thus, in the model ARF will be positively regulated by PIP2_45 and PIP3_345 in an OR relation.
- PI5K [cytosol]: level 1 if S_103 = 1 and not (S_69 = 1) and S_128 = 1 and not (S_3 = 1) or S_135 = 1 or S_72 = 1 or S_3 = 1 and S_69 = 1 or S_2 = 1; otherwise 0
   inputs: PI5K [cytosol] (dual effect), RhoK [cytosol] (activates), Talin [cytosol] (dual effect), Src [cytosol] (activates), ARF [cytosol] (activates), Fak [cytosol] (activates), PA [cytosol] (activates)
   PI5K is activated by RhoK [18, 7, 32, 8, 29, 15, 4, 22, 6, 28], PA [15, 29, 16, 9, 34, 10, 19, 38, 18, 33, 37, 36, 28], and ARF [16, 5, 33, 34, 3, 38, 2, 36, 18, 28]. They all can activate PI5K independently [18], so they are in an OR relation. When PI5K is OFF and talin is OFF, then Src AND Fak can activate PI5K [35, 32, 27, 30, 11, 13, 18, 28]. When PI5K is ON and talin is ON, PI5K is localized to focal adhesions and ON [11, 13, 13, 24, 23, 14, 21, 35, 12, 26, 39, 18]. There is evidence that integrin and PI5K binding to talin is mutually exclusive, but it is not clear if this is the case [17
- RalGDS [cytosol]: level 1 if S_116 = 1 and S_115 = 1 and not (S_67 = 1 or S_117 = 1 and S_91 = 1 and S_28 = 1) or S_113 = 1 and S_115 = 1 and not (S_67 = 1 or S_117 = 1 and S_91 = 1 and S_28 = 1) or S_40 = 1 and S_115 = 1 and not (S_67 = 1 or S_117 = 1 and S_91 = 1 and S_28 = 1) or S_90 = 1 and S_115 = 1 and not (S_67 = 1 or S_117 = 1 and S_91 = 1 and S_28 = 1); otherwise 0
   inputs: PIP3_345 [cytosol] (activates), PKC [cytosol] (inhibits), PDK1 [cytosol] (activates), alpha_sR [cytosol] (activates), alpha_iR [cytosol] (activates), alpha_qR [cytosol] (activates), B_Arrestin [cytosol] (activates), alpha_1213R [cytosol] (activates), Ras [cytosol] (inhibits)
   Ras is a positive regulator of RalGDS, probably by attracting it to the membrane [20, 4, 14, 9, 12, 16, 11, 13, 17, 18, 1, 15, 2, 6, 10]. Once at the membrane, interaction with PDK1 releases an auto-inhibition [2]. While there is some data indicating that Ras is sufficient for RalGDS activation, that may be an artifact due to overexpression [2], so we will have Ras and PDK1 in an AND. PIP3_345 will be an input for RalGDS to indicate that the PDK1 interaction happens at the membrane (see information for PDK1). Phosphorylation by PKC is a suppressor of RalGDS [2], and it will be made dominant. A
- Gbg_1213 [cytosol]: level 1 if S_58 = 1 or S_113 = 1 and not (S_7 = 1) and not (S_58 = 1); otherwise 0
   inputs: Gbg_1213 [cytosol] (inhibits), alpha_1213R [cytosol] (activates), Ga_1213 [cytosol] (dual effect)
   Gbg_12_13 is an idealized Gbg that specifically binds Ga_12_13. Gbg_12_13 is activated by the GPCR alpha-12_13_R when it is associated with Ga12_13 (i.e., when both Ga_12_13 and Gbg_12_13 are OFF). It is deactivated when Ga_12_13 is GDP-bound (OFF) unless they are both OFF and alpha-12_13_R is ON. If Ga_12_13 is ON, then Gbg_12_13 is separated and is ON. {[8, 1, 9, 6, 7, 3, 2]}
- CaM [cytosol]: level 1 if S_112 = 1; otherwise 0
   inputs: Ca [cytosol] (activates)
   CaM is activated by Ca [2, 5, 3, 1].
- AC [cytosol]: level 1 if S_95 = 1 and S_99 = 1 and S_61 = 1 and S_51 = 1; otherwise 0
   inputs: Gbg_i [cytosol] (activates), ECM [extracellular] (activates), Gas [cytosol] (activates), Integrins [cytosol] (activates)
   AC in the model is based on AC 4 and AC 7 because of their wide-spread distribution. Gas stimulates AC [18, 7, 3, 20, 12, 5, 13], Gai does not inhibit AC 4 or 7 [13, 16] so it is not included as an input. Gbg_i stimulates AC 4 and 7 [13, 19], but only in conjunction with GTP-bound Gas [19, 12, 8]. We are defining AC as ON at the activity level achieved when both Gas and Gbg are ON, so they are in an AND. PKC can stimulate AC 4 or 7, but it does not appear to be necessary for AC 4 or 7 activation [13, 16] so it is included as an input but it drops out of the logic. Moreover, cAMP/PKA pathway is
- Trafs [cytosol]: level 1 if S_83 = 1; otherwise 0
   inputs: IL1_TNFR [cytosol] (activates)
   Trafs are stimulated by IL1_TNFR [2, 1, 6, 3, 4, 5]
- DGK [cytosol]: level 1 if S_33 = 1 or S_67 = 1 and S_70 = 1 or S_103 = 1 and S_112 = 1 and S_135 = 1; otherwise 0
   inputs: PKC [cytosol] (activates), DAG [cytosol] (activates), Ca [cytosol] (activates), EGFR [cytosol] (activates), Src [cytosol] (activates), PA [cytosol] (activates)
   EGFR [3, 6], Src [6], PKC [3, 6, 2], Ca [6, 2] and PA [6] can activate DGK. However, there are multiple isozymes of DGK that are regulated differently. [3, 6]. Our network will reflect activation pathways by EGFR [3, 6] OR (PKC AND DAG) [3] OR (Ca AND PA AND Src) [6, 2].
- Vinc [cytosol]: level 1 if S_69 = 1 and S_103 = 1 or S_16 = 1 and not (S_39 = 1) and S_69 = 1 and S_12 = 1; otherwise 0
   inputs: PIP2_45 [cytosol] (inhibits), Talin [cytosol] (activates), Vinc [cytosol] (activates), Src [cytosol] (activates), Actin [cytosol] (activates)
   In the model, Vinculin (Vinc) is considered ON when it is in the open conformation. Opening Vinc is a two step process [8]. Talin is required for one step [17, 9, 15, 16, 8, 12, 10]. It's not certain what is responsible for the second step; originally PIP2_45 was thought to be an activator of Vinc [9, 5, 15, 11, 17, 18, 10], so it might be a candidate. However, there is newer evidence that indicates that PIP2_45 is not required for activation, but, rather is involved in the negative regulation of Vinc [8, 21]. At this time, Src is a reasonable candidate [12, 8] and will be used. Therefore Vinc
- Gbg_s [cytosol]: level 1 if S_116 = 1 and not (S_13 = 1) and not (S_61 = 1) or S_61 = 1; otherwise 0
   inputs: alpha_sR [cytosol] (activates), Gas [cytosol] (dual effect), Gbg_s [cytosol] (inhibits)
   Gbg_s is an idealized Gbg that specifically binds Gas. Gbg_s is activated by the GPCR alpha-s_R when it is associated with Gas (i.e., when both Gas and Gbg_s are OFF). It is deactivated when Gas is GDP-bound (OFF) (and Gbg_s is OFF) unless they are both OFF and alpha-s_R is ON. If Gas is ON, then Gbg_s is separated and is ON. {[8, 1, 9, 6, 7, 3, 2] }
- Myosin [cytosol]: level 1 if S_8 = 1 and not (S_14 = 1) and S_88 = 1 and not (S_18 = 1 and S_14 = 1) or S_137 = 1 and (not (S_14 = 1) or not (S_18 = 1)) and not (S_18 = 1 and S_14 = 1) or S_88 = 1 and not (S_18 = 1) and S_8 = 1 and not (S_18 = 1 and S_14 = 1) or S_14 = 1 and not (S_18 = 1) and not (S_18 = 1 and S_14 = 1) or S_118 = 1 and (not (S_14 = 1) or not (S_18 = 1)) and not (S_18 = 1 and S_14 = 1) or S_72 = 1 and (not (S_18 = 1) or not (S_14 = 1)) and not (S_18 = 1 and S_14 = 1); otherwise 0
   inputs: CaM [cytosol] (activates), PAK [cytosol] (activates), RhoK [cytosol] (activates), MLCP [cytosol] (inhibits), Myosin [cytosol] (dual effect), MLCK [cytosol] (activates), ILK [cytosol] (activates)
   MLCP turns Myosin OFF if it was ON [12, 11, 8, 3, 5]. If Myosin is OFF, MLCP has no effect and either RhoK [9, 15, 12, 5, 3, 10, 1, 20, 7] OR (CaM [4, 5, 8, 14] AND MLCK [13, 9, 19, 11, 12, 18, 5, 17, 14]) OR ILK [2, 3, 8, 7] OR PAK [9, 7] can turn ON Myosin. The same OR combination will activate Myosin if Mysosin OR MLCP is OFF, but if Myosin is ON and MLCP is OFF, Myosin will remain ON regardless.
- Crk [cytosol]: level 1 if S_48 = 1 and (S_103 = 1 or S_128 = 1) and not (S_22 = 1); otherwise 0
   inputs: PTPPEST [cytosol] (inhibits), Cas [cytosol] (activates), Src [cytosol] (activates), Fak [cytosol] (activates)
   The main activator of Crk is Cas [16, 10, 9, 3, 12, 13, 8, 5, 6, 14]. It appears that Fak OR Src phosphorylation of paxillin is necessary to localize Crk for subsequent signaling through DOCK180 [, 14, 17], so they are necessary for Crk activation. PTPPEST can block Cas/Crk/DOCK180 signaling by dephosphorylating paxillin [], so PTPPEST will be a negative (dominant) regulator of Crk.
- Actin [cytosol]: level 1 if S_132 = 1 and S_14 = 1; otherwise 0
   inputs: Arp_23 [cytosol] (activates), Myosin [cytosol] (activates)
   Actin dynamics are very complicated and beyond the scope of this model. In this model Actin is only required for full focal adhesion formation. Therefore, Actin will be defined as ON when it is polymerized and bound to Myosin. Arp_2_3 is (mainly) responsible for polymerization [25, 5, 1, 11, 17, 13, 14], so Arp_2_3 AND Myosin will be the only two inputs.
- Palpha_qR [cytosol]: level 1 if S_40 = 1 and S_110 = 1; otherwise 0
   inputs: GRK [cytosol] (activates), alpha_qR [cytosol] (activates)
   DEFAULT CONTENT
- MLCP [cytosol]: level 1 if S_80 = 1 and S_72 = 1 and not (S_67 = 1 or S_133 = 1 or S_137 = 1 or S_118 = 1) or not (S_67 = 1 or S_133 = 1 or S_137 = 1 or S_72 = 1 or S_80 = 1 or S_118 = 1); otherwise 0
   inputs: PKC [cytosol] (inhibits), Raf [cytosol] (inhibits), PAK [cytosol] (inhibits), RhoK [cytosol] (dual effect), PKA [cytosol] (activates), ILK [cytosol] (inhibits)
   RhoK [8, 9, 1, 12, 7, 16, 10, 14, 6, 11] OR ILK [8, 4, 6] OR PAK [5, 15, 6] OR Raf [2, 15, 6] OR PKC [6, 11] are negative regulators. PKA counteracts the phosphorylation of MLCP by RhoK, therefore it is a positive regulator of MLCP, dominant to RhoK [6]. MLCP will be ON otherwise [11].
- NIK [cytosol]: level 1 if S_131 = 1 or S_23 = 1; otherwise 0
   inputs: Nck [cytosol] (activates), TAK1 [cytosol] (activates)
   DEFAULT CONTENT
- Tab_12 [cytosol]: level 1 if S_10 = 1 and not (S_82 = 1); otherwise 0
   inputs: p38 [cytosol] (inhibits), Trafs [cytosol] (activates)
   Tab_1_2 is activated by Trafs [3, 4]. p38 is a dominant negative regulator of Tab_1_2 [2, 1]
- p120RasGAP [cytosol]: level 1 if S_138 = 1 and not (S_128 = 1 or S_103 = 1) or S_39 = 1 and not (S_128 = 1 or S_103 = 1) or S_33 = 1 and not (S_128 = 1 or S_89 = 1 or S_103 = 1) or S_91 = 1 and not (S_128 = 1 or S_103 = 1) or S_112 = 1 and not (S_128 = 1 or S_103 = 1); otherwise 0
   inputs: PIP3_345 [cytosol] (activates), PIP2_45 [cytosol] (activates), Ca [cytosol] (activates), EGFR [cytosol] (activates), Src [cytosol] (inhibits), PIP2_34 [cytosol] (activates), Fak [cytosol] (inhibits), SHP2 [cytosol] (inhibits)
   DEFAULT CONTENT
- PTPPEST [cytosol]: level 1 if S_95 = 1 and S_99 = 1 and not (S_67 = 1 or S_80 = 1); otherwise 0
   inputs: PKC [cytosol] (inhibits), ECM [extracellular] (activates), PKA [cytosol] (inhibits), Integrins [cytosol] (activates)
   Integrins AND ECM activate PTPPEST [2]. PKC OR PKA are negative regulators of PTPPEST [1, 2]. We make them dominant because the phosphorylation state of PTPPEST is not known when regulated by integrins [2].
- TAK1 [cytosol]: level 1 if S_20 = 1; otherwise 0
   inputs: Tab_12 [cytosol] (activates)
   TAK1 is activated by Tab1 and Tab2 [5, 6, 4, 3, 1]. To simplify the interactions, we have Tab_1_2 representing both forms of TAB.
- Tiam [cytosol]: level 1 if S_54 = 1 and (S_91 = 1 or S_138 = 1) and (S_39 = 1 or S_43 = 1 or S_117 = 1) or S_103 = 1 and (S_91 = 1 or S_138 = 1) and (S_39 = 1 or S_43 = 1 or S_117 = 1) or S_67 = 1 and (S_39 = 1 or S_43 = 1 or S_117 = 1) and (S_91 = 1 or S_138 = 1); otherwise 0
   inputs: PIP3_345 [cytosol] (activates), PKC [cytosol] (activates), PIP2_45 [cytosol] (activates), Src [cytosol] (activates), PIP2_34 [cytosol] (activates), Rap1 [cytosol] (activates), Ras [cytosol] (activates), CaMK [cytosol] (activates)
   Ras [2, 16, 14, 11] OR Rap1b [5, 8] OR PIP2_45 [6, 7] are positive regulators of Tiam, but are not sufficient. They are likely responsible for localizing Tiam to the membrane, so they are necessary but not sufficient and in an OR relation. Once at the membrane, PH binding of PI3K products is necessary but not sufficient for Tiam activation [13, 16, 15, 1, 4, 6, 14]. Therefore PIP2_34 OR PIP3_345 are necessary but not sufficient. Finally, phosphorylation by either CamK [14, 12, 6, 7] OR Src [14, 12] OR PKC [14, 12] is necessary to turn on the GEF activity.
- PI3K [cytosol]: level 1 if S_33 = 1 and S_103 = 1 or S_51 = 1 or S_117 = 1 or S_128 = 1 or S_15 = 1 or S_97 = 1; otherwise 0
   inputs: Gbg_i [cytosol] (activates), Crk [cytosol] (activates), Gab1 [cytosol] (activates), EGFR [cytosol] (activates), Src [cytosol] (activates), Ras [cytosol] (activates), Fak [cytosol] (activates)
   Ras can activate PI3K [10, 13, 9, 79, 11, 86, 29, 77, 60, 47, 24, 22, 66, 64, 42, 31, 69, 15, 35, 81, 67, 76, 3, 61, 72, 46, 31, 61, 69]. Src [26, 52, 14, 80, 38] AND EGFR [41, 12, 85, 21, 23, 14, 27, 76, 34, 84] can activate PI3K. Src and EGFR are in an AND since Src phosphorylation of EGFR creates a separate activation state of EGFR (see EGFR or PLC_g) [27, 41, 52, 14, 62, 51, 83]. Gbg_i can activate PI3K [45, 14, 30, 24, 8, 54, 42, 71]. Fak can activate PI3K [59, 4, 6, 22, 73, 57, 32, 39]. Crk can activate PI3K [1, 25]. Gab1 [41, 5, 34, 16, 55, 75, 34, 69, 78, 58] can activate PI3K. Rab1 ma
- SAPK [cytosol]: level 1 if S_29 = 1 and not (S_130 = 1 and S_26 = 1 or S_27 = 1 and S_26 = 1) or S_125 = 1 and not (S_130 = 1 and S_26 = 1 or S_27 = 1 and S_26 = 1); otherwise 0
   inputs: MKK7 [cytosol] (activates), MKPs [cytosol] (inhibits), Sek1 [cytosol] (activates), PP2A [cytosol] (inhibits), SAPK [cytosol] (activates)
   MKK7 [10, 32, 4, 33, 12, 17, 28, 9, 20, 31, 19, 15, 21] OR SEK1 [8, 32, 24, 33, 29, 12, 10, 4, 22, 31, 17, 6, 19, 11, 21, 9, 20, 11, 13, 28, 34] activate SAPK. SAPK is deactivated by PP2A [14, 17, 2] OR MKPs [32, 17, 27, 31] when SAPK is ON. They are made dominant.
- MKPs [cytosol]: level 1 if S_82 = 1 and S_126 = 1 or S_46 = 1 and S_126 = 1 or S_26 = 1 and S_126 = 1; otherwise 0
   inputs: Erk [cytosol] (activates), SAPK [cytosol] (activates), p38 [cytosol] (activates), cAMP [cytosol] (activates)
   {ERK [10, 3, 5, 8, 11, 6, 9] OR SAPK [2, 1] OR p38 [5, 2, 1]} can activate MKPs, and they are in an AND with cAMP since cAMP induces MKP expression [, 1].
- PDK1 [cytosol]: level 1 if S_42 = 1 or S_103 = 1; otherwise 0
   inputs: p90RSK [cytosol] (activates), Src [cytosol] (activates)
   PIP2_34 [6, 24, 11, 12, 31, 27, 2] OR PIP3_345 [27, 2, 4, 30, 25, 9, 11, 7, 3, 16, 12, 17, 14, 31, 22, 23, 21] are required only to localize PDK1. However, PDK1 has (different) activity in the cytosol and the membrane, so PI3P-mediate localization does not determine the ON/OFF status of PDK1. This means that, from a logical perspective, PI3P's are not inputs to PDK1. Thus, in order to discriminate 'ON in the cytosol' from 'ON in the membrane,' PDK1 and PI3P's will appear as inputs to the appropriate nodes and PI3P's will not appear as inputs to PDK1. As far as the logical inputs to PDK1, it ha
- Sek1 [cytosol]: level 1 if S_94 = 1 and S_53 = 1 or S_109 = 1 and S_53 = 1 or S_37 = 1 and S_53 = 1 or S_86 = 1 and S_53 = 1 or S_65 = 1 and S_53 = 1 or S_62 = 1 and S_53 = 1 or S_32 = 1 and S_53 = 1 or S_75 = 1 and S_53 = 1 or S_23 = 1 and S_53 = 1; otherwise 0
   inputs: Mekk4 [cytosol] (activates), Mekk3 [cytosol] (activates), Mekk1 [cytosol] (activates), Tpl2 [cytosol] (activates), Mekk2 [cytosol] (activates), MLK2 [cytosol] (activates), MLK1 [cytosol] (activates), TAK1 [cytosol] (activates), ASK1 [cytosol] (activates), MLK3 [cytosol] (activates)
   MEKK1 [8, 12, 5, 15, 7, 14, 2, 11, 1, 6] OR MEKK2 [5, 15, 14, 6, 11] OR MEKK3 [5, 15, 14, 6, 11] OR MEKK4 [5, 15, 14, 6, 1] OR MLK3 [12, 11, 5, 15, 14, 1, 11] OR MLK2 [5, 15, 1, 11] OR MLK1 [15, 10] OR Tlp2 [12, 5, 15, 14, 6, 3, 11, 16, 9] OR TAK1 [12, 5, 15, 14, 1, 11, 1] activate Sek1. ASK1 also activate Sek1 [12, 5, 15, 14, 11, 1, 4, 6], and since ASK1 is required for p38/SAPK activation, ASK1 will be in an AND with the other activators.
- PKC_primed [cytosol]: level 1 if S_67 = 1 and S_28 = 1 and not (S_30 = 1) or S_30 = 1 and not (S_67 = 1) or S_28 = 1 and not (S_67 = 1); otherwise 0
   inputs: PKC [cytosol] (dual effect), PDK1 [cytosol] (activates), PKC_primed [cytosol] (dual effect)
   DEFAULT CONTENT
- PLA2 [cytosol]: level 1 if S_39 = 1 and S_91 = 1 and S_46 = 1 or S_46 = 1 and S_112 = 1 or S_91 = 1 and S_39 = 1 and S_54 = 1 or S_54 = 1 and S_112 = 1; otherwise 0
   inputs: PIP3_345 [cytosol] (activates), Ca [cytosol] (activates), PIP2_45 [cytosol] (activates), Erk [cytosol] (activates), CaMK [cytosol] (activates)
   PLA2 is defined as ON when it is localized and activated. Ca OR (PIP2_45 AND PIP3_345) is required to localize PLA2 to the membrane [6, 9, 8]. Following its localization, PLA2 is activated by its phosphorylation by either Erk or CaMK. [8, 3, 7, 4, 1, 6, 5]
- Tpl2 [cytosol]: level 1 if S_10 = 1; otherwise 0
   inputs: Trafs [cytosol] (activates)
   Tpl2 is activated by Trafs [1]
- EGFR [cytosol]: level 1 if S_90 = 1 and S_67 = 1 and S_112 = 1 or S_68 = 1 and not (S_67 = 1) or S_40 = 1 and S_67 = 1 and S_112 = 1 or S_113 = 1 and S_67 = 1 and S_112 = 1; otherwise 0
   inputs: PKC [cytosol] (dual effect), Ca [cytosol] (activates), alpha_iR [cytosol] (activates), EGF [extracellular] (activates), alpha_qR [cytosol] (activates), alpha_1213R [cytosol] (activates)
   EGF dimerizes EGFRs and cuases internalizations which eventually interupts signalling from EGFR [28]. The stimulation of EGFR by EGF is not possible if PKC is ON. PKC phosphorylates EGFR_PM, which prevents EGFR_PM from dimerizing, thus being regulated by EGF.[28, 8, 12, 24, 26, 36] PTP1b is also a negative regulator of EGFR_PM, but there is no affect in vivo when it is knocked out [31], so it falls out of the logic. EGF is a positive regulator [4, 38, 30, 18, 36, 20, 8, 1, 5] unless, as mentioned above, PKC is ON. However, when PKC blocks the stimulation of EGFR by EGF, it makes it possible fo
- Rac [cytosol]: level 1 if S_76 = 1 and S_99 = 1 and S_95 = 1 and not (S_93 = 1 and S_34 = 1 or S_47 = 1 and S_34 = 1 or S_101 = 1 and not (S_137 = 1)) or S_24 = 1 and S_99 = 1 and S_95 = 1 and not (S_93 = 1 and S_34 = 1 or S_47 = 1 and S_34 = 1 or S_101 = 1 and not (S_137 = 1)) or S_71 = 1 and (not (S_51 = 1) and not (S_34 = 1) and S_57 = 1 and S_99 = 1 and S_95 = 1 or S_51 = 1 and S_137 = 1 and S_99 = 1 and S_95 = 1 and not (S_57 = 1) and not (S_34 = 1) or not (S_137 = 1) and not (S_101 = 1) and S_57 = 1 and not (S_34 = 1) and not (S_98 = 1) and not (S_76 = 1) and not (S_24 = 1) and S_99 = 1 and S_95 = 1) and not (S_101 = 1 and not (S_137 = 1)) or S_98 = 1 and S_99 = 1 and S_95 = 1 and not (S_93 = 1 and S_34 = 1 or S_47 = 1 and S_34 = 1 or S_101 = 1 and not (S_137 = 1)); otherwise 0
   inputs: Akt [cytosol] (inhibits), PAK [cytosol] (dual effect), Cdc42 [cytosol] (dual effect), Gbg_i [cytosol] (dual effect), RhoGDI [cytosol] (inhibits), RasGRF_GRP [cytosol] (dual effect), ECM [extracellular] (activates), DOCK180 [cytosol] (dual effect), RalBP1 [cytosol] (inhibits), p190RhoGAP [cytosol] (inhibits), Tiam [cytosol] (dual effect), Integrins [cytosol] (activates), Pix_Cool [cytosol] (activates), Rac [cytosol] (dual effect)
   Rac is defined ON when it is localized at the plasma membrane and GTP loaded. Akt is a negative regulator of Rac [15, 74, 43] and, based on other aspects of the network, will be made dominant when Rac is ON. RalBP1 [23, 52, 63] and p190RhoGAP [69, 61] are GAPs and negative regulators for Rac. RhoGDI is also a negative regulator of Rac [71, 37, 72, 1, 22, 45] because it sequesters GDP/GTP bound Rac. Cell attachment to ECM required for Rac to be localized at the plasma membrane, therefore, ECM AND Integrins a necessary for Rac activation [57]. PAK [67] OR Integrins AND ECM [64] are able to break